Pathway figure: Path Forward: Promoting Microbial-Based Methods in the Control of Invasive Plant Species
Paper: A Path Forward: Promoting Microbial-Based Methods in the Control of Invasive Plant Species. Maryam Shahrtash, et al. Plants (Basel). 2021 May;10(5):943. PMC8151036, F2

Caption: Schematic representation of the common signal-transduction pathways leading to pathogen-induced systemic acquired resistance (SAR) and rhizosphere-mediated induced systemic resistance (ISR) inspired by [] for Arabidopsis thaliana but applicable to plants in general. Crosstalk between the two pathways occurs through the activation of NONEXPRESSOR OF PATHOGENESIS-RELATED GENES1 (NPR1). Non-pathogenic plant-associated microbes, usually from the rhizosphere, can trigger the SAR pathway as well as ISR. In the rhizosphere-mediated ISR pathway, components from the jasmonic acid (JA) and ethylene (ET) responses act in sequence to activate a systemic resistance response (orange arrows). Pathogenic agents could activate the pathogen-induced SAR, through the activation of NPR1 (blue arrows), leading to the expression of PATHOGENESIS-RELATED genes (PRs) (black arrow). NPR1 also mediates crosstalk between the SA signaling pathway.
